MNXR168759: reaction in the MetaNetX namespace

Reaction: 2 malonyl-CoA + 12-methyltridecanoyl-CoA + 2 H(+) = 2 CO2 + 4-hydroxy-6-(11-methyldodecyl)-pyran-2-one + 3 CoA
Mass and charge balanced.
Compounds:
- malonyl-CoA (MNXM1106093; chebi:57384), C24H33N7O19P3S, charge -5, SMILES CC(C)(COP(=O)([O-])OP(=O)([O-])OC[C@H]1O[C@@H](N2C=NC3=C2N=CN=C3N)[C@H](O)[C@@H]1OP(=O)([O-])[O-])[C@@H](O)C(=O)NCCC(=O)NCCSC(=O)CC(=O)[O-]
- 12-methyltridecanoyl-CoA (MNXM145721; chebi:84195), C35H58N7O17P3S, charge -4, SMILES CC(C)CCCCCCCCCCC(=O)SCCNC(=O)CCNC(=O)[C@H](O)C(C)(C)COP(=O)([O-])OP(=O)([O-])OC[C@H]1O[C@@H](N2C=NC3=C2N=CN=C3N)[C@H](O)[C@@H]1OP(=O)([O-])[O-]
- H(+) (MNXM1; mnx:PROTON), H, charge 1, SMILES [H+]
- CO2 (MNXM13; chebi:16526), CO2, charge 0, SMILES O=C=O
- 4-hydroxy-6-(11-methyldodecyl)-pyran-2-one (MNXM146949; chebi:85485), C18H30O3, charge 0, SMILES CC(C)CCCCCCCCCCC1=CC(O)=CC(=O)O1
- CoA (MNXM727276; chebi:57287), C21H32N7O16P3S, charge -4, SMILES CC(C)(COP(=O)([O-])OP(=O)([O-])OC[C@H]1O[C@@H](N2C=NC3=C2N=CN=C3N)[C@H](O)[C@@H]1OP(=O)([O-])[O-])[C@@H](O)C(=O)NCCC(=O)NCCS

The same reaction in each source database:
- Rhea 45888: 12-methyltridecanoyl-CoA + 2 malonyl-CoA + 2 H(+) = 4-hydroxy-6-(11-methyldodecyl)-pyran-2-one + 2 CO2 + 3 CoA
